PRKCE (Homo sapiens): relations recorded in Comparative Toxicogenomics Database
Pathway Commons computed the links between genes from records about chemicals. Many just mean that two genes share a chemical or a treatment in the cited papers.

PRKCE changes the state of ALG2 [PMID 16793902, 18997320]; ALOX5 [PMID 7577949, 16793902]; ALPP [PMID 16793902, 16815919]; ANXA5 [PMID 11578147, 16076491, 16793902]; AOC1 [PMID 12072962, 16793902]; BID [PMID 16793902, 19284563]; CALM1 [PMID 15381065, 15628869, 16793902]; CAPN1 [PMID 16793902, 31398423]; CASR [PMID 16793902]; CDK5R1 [PMID 16793902, 18242949]; CP [PMID 16793902, 17242517]; F8 [PMID 11513607, 16793902]; GABBR1 [PMID 15627515, 16793902]; GABBR2 [PMID 15627515, 16793902]; GAST [PMID 9277405, 16793902]; IL1B [PMID 16793902, 21320518]; IL2 [PMID 16793902, 21320518]; ITGB1BP2 [PMID 16793902, 23184943]; ITIH1 [PMID 16768462, 16793902]; ITIH2 [PMID 16768462, 16793902]; MARCO [PMID 16793902, 18836211]; MGP [PMID 16793902, 18369157]; MMP2 [PMID 16793902, 22314268]; MMP9 [PMID 16793902, 22314268]; OCLN [PMID 11054866, 16793902, 19114660, 21536752, 21545357, 21983960 and 3 more].
PRKCE changes the state of PCDH19 [PMID 16793902, 18469813]; PRL [PMID 6197504, 16793902]; PRLR [PMID 6197504, 16793902]; PTK2 [PMID 10640419, 11054866, 16793902, 29803841]; RYR1 [PMID 15381065, 15628869, 16793902]; S100A13 [PMID 16766622, 16793902]; S100A2 [PMID 16793902, 17239974]; S100A8 [PMID 16793902, 17050004]; S100A9 [PMID 16793902, 17050004]; SOD1 [PMID 16793902]; SUGT1 [PMID 16793902, 23184943]; TJP1 [PMID 11054866, 16793902]; TNFAIP6 [PMID 16768462, 16793902]; TNNC1 [PMID 16793902, 18212018]; UMOD [PMID 16793902, 35263610]; WNT5A [PMID 16793902, 24658506].
PRKCE controls expression of BCL2; GDF15 [PMID 18058799]; IVL; SOD2 [PMID 21705328].
PRKCE controls production of Ca ++ [PMID 16793902]; inositol phosphate [PMID 18313772].
PRKCE has its expression controlled by NOG [PMID 27188386]; TGFB1 [PMID 30165855].
PRKCE has its state changed by ADIPOQ [PMID 19081562, 31614463]; AKR1C3 [PMID 19010312, 20036328, 31614463]; BMP15 [PMID 22366471, 31614463]; BMP2 [PMID 23313114, 31614463]; CGA [PMID 19501113, 20378682, 22451503, 31614463]; CGB3 [PMID 8263139, 18191855, 19368227, 20130263, 22429990, 22461451 and 2 more]; CGB5 [PMID 8263139, 18191855, 19368227, 20130263, 22429990, 22461451 and 2 more]; CGB8 [PMID 8263139, 18191855, 19368227, 20130263, 22429990, 22461451 and 2 more]; COMT [PMID 15288375, 31614463]; CYP19A1 [PMID 9435150, 16024248, 16030167, 16054388, 16569475, 21259292 and 4 more]; CYP1A1 [PMID 31374317, 31614463]; CYP2C19 [PMID 9714305, 31614463]; ESR1 [PMID 16061840, 31614463]; ESRRA [PMID 20351196, 31614463]; FGF8 [PMID 31614463]; FGF9 [PMID 22798350, 31614463]; FSHB [PMID 8263139, 17028438, 18535249, 19081562, 19501113, 22067323 and 12 more]; GDF9 [PMID 22366471, 31614463]; HSD17B1 [PMID 16054388, 18855374, 31614463]; HSD17B12 [PMID 16166196, 17280614, 17641292, 31614463]; HSD17B2 [PMID 16054388, 31614463]; HSD17B4 [PMID 16054388, 31614463]; HSD17B7 [PMID 16054388, 31614463]; IGF1 [PMID 17656051, 19081562, 21239528, 21315524, 22798350, 23152920 and 2 more]; IGF2 [PMID 24055520, 31614463].
PRKCE has its state changed by LHB [PMID 8263139, 19394185, 23433069, 31614463]; NAMPT [PMID 23315983, 31614463]; PRL [PMID 2943108, 12650681, 31614463]; SLCO1B1 [PMID 16534140, 17644113]; SLCO1B3 [PMID 16534140, 17644113]; SULT1E1 [PMID 31614463]; TGFB1 [PMID 18635743, 31614463]; TNF [PMID 16030167, 31614463].
PRKCE is affected by 17beta-estradiol [PMID 21795739, 25210133, 30165855, 31614463]; 4,4'-sulfonyldiphenol [PMID 31601247]; Aflatoxin B2 alpha [PMID 30157460]; Aroclor 1254 [PMID 15475174]; Arsenic [PMID 25304211]; CGP 52608 [PMID 28238834]; Ca ++ [PMID 21562303]; Droloxifene [PMID 9714066]; FR900359 [PMID 37730182]; Licochalcone A [PMID 30055311]; O-methyleugenol [PMID 32234424]; Zinc deficiency [PMID 18593933]; acetylsalicylic acid [PMID 17644113]; aflatoxin B1 [PMID 19770486, 21641981, 22100608, 27153756, 30157460]; all-trans-retinoic acid [PMID 23724009]; benzo[a]pyrene [PMID 19770486, 22228805, 22316170, 27901495, 30157460]; benzo[a]pyrene diol epoxide I [PMID 17944540]; benzo[e]pyrene [PMID 30157460]; bisphenol A [PMID 12075121, 29097150, 31601247, 36232920]; chelerythrine [PMID 21562303]; cisplatin [PMID 27392435]; clomiphene [PMID 9714066]; cobalt dichloride [PMID 19320972]; curcumin [PMID 17148446, 26409325]; deoxycholic acid [PMID 17644113].
PRKCE is affected by dibenziodolium [PMID 21420390]; diuron [PMID 35967413]; dorsomorphin [PMID 27188386]; doxorubicin [PMID 29803840]; flame retardant [PMID 15475174]; formaldehyde [PMID 23416264, 23649840]; hexadecanoic acid [PMID 28073184]; indometacin [PMID 10702201]; lead(0) [PMID 28903495]; methapyrilene [PMID 30157460]; methyl methanesulfonate [PMID 23649840]; methylparaben [PMID 31745603]; morin [PMID 28689916]; obeticholic acid [PMID 27939613]; phorbol 13-acetate 12-myristate [PMID 11507057, 12003851, 12590138, 14975926, 16099101, 16793902 and 4 more]; poly(ethylene glycol) [PMID 24888373]; potassium chromate [PMID 22714537]; reactive oxygen species [PMID 21420390]; silicon dioxide [PMID 25895662]; sunitinib [PMID 31533062]; tamoxifen [PMID 9714066]; tert-butyl hydroperoxide [PMID 27509014]; thiram [PMID 15998240]; trichostatin A [PMID 24935251, 26272509, 27188386]; troglitazone [PMID 19140230].
PRKCE is affected by urethane [PMID 28818685]; valproic acid [PMID 26272509, 27188386].
PRKCE is in a complex with RORA.